Okadaic Acid
Macaca mulatta, Comparative Toxicogenomics Database, MeSH D019319

Interactions in context:
- [Okadaic Acid co-treated with cypermethrin] results in increased phosphorylation of MAPT protein (PMID 7723735)
- [Okadaic Acid co-treated with immunomycin] results in increased phosphorylation of MAPT protein (PMID 7723735)
